MNXR150100: reaction in the MetaNetX namespace

Reaction: (9S)-hydroperoxy-(10E,12Z,15Z)-octadecatrienoate (MNXM2302) = 9-oxononanoate (MNXM6989) + (2E,6Z)-nona-2,6-dienal (MNXM7924)
Mass and charge balanced.
Compounds:
- (9S)-hydroperoxy-(10E,12Z,15Z)-octadecatrienoate (MNXM2302; chebi:60962), C18H29O4, charge -1, SMILES CC/C=C\C/C=C\C=C\[C@H](CCCCCCCC(=O)[O-])OO
- 9-oxononanoate (MNXM6989; chebi:77812), C9H15O3, charge -1, SMILES O=CCCCCCCCC(=O)[O-]
- (2E,6Z)-nona-2,6-dienal (MNXM7924; chebi:7610), C9H14O, charge 0, SMILES CC/C=C\CC/C=C/C=O
EC numbers: 4.2.1.M17

The same reaction in each source database:
- MetaCyc RXN-8503: 9(S)-HpOTre => 9-oxononanoate + (2E,6Z)-non-2,6-dienal
- ModelSEED rxn48187: 9(S)-HPOT = Nona-2,6-dienal + 9-Oxononanoic acid
